Participants:
- (8Z,11Z,14Z)-eicosatrienoyl-CoA [(8Z,11Z,14Z)-icosatrienoyl-CoA(4−)]: CHEBI:74264; formula C41H64N7O17P3S, charge -4; SMILES CCCCC/C=C\C/C=C\C/C=C\CCCCCCC(=O)SCCNC(=O)CCNC(=O)[C@H](O)C(C)(C)COP(=O)([O-])OP(=O)([O-])OC[C@H]1O[C@@H](n2cnc3c(N)ncnc32)[C@H](O)[C@@H]1OP(=O)([O-])[O-]
- malonyl-CoA [malonyl-CoA(5−)]: CHEBI:57384; formula C24H33N7O19P3S, charge -5; SMILES CC(C)(COP(=O)([O-])OP(=O)([O-])OC[C@H]1O[C@@H](n2cnc3c(N)ncnc32)[C@H](O)[C@@H]1OP(=O)([O-])[O-])[C@@H](O)C(=O)NCCC(=O)NCCSC(=O)CC(=O)[O-]
- H(+) [hydron]: CHEBI:15378; formula H, charge 1; SMILES [H+]
- 3-oxo-(10Z,13Z,16Z)-docosatrienoyl-CoA [(10Z,13Z,16Z)-3-oxodocosatrienoyl-CoA(4−)]: CHEBI:74426; formula C43H66N7O18P3S, charge -4; SMILES CCCCC/C=C\C/C=C\C/C=C\CCCCCCC(=O)CC(=O)SCCNC(=O)CCNC(=O)[C@H](O)C(C)(C)COP(=O)([O-])OP(=O)([O-])OC[C@H]1O[C@@H](n2cnc3c(N)ncnc32)[C@H](O)[C@@H]1OP(=O)([O-])[O-]
- CO2 [carbon dioxide]: CHEBI:16526; formula CO2, charge 0; SMILES O=C=O
- CoA [coenzyme A(4−)]: CHEBI:57287; formula C21H32N7O16P3S, charge -4; SMILES CC(C)(COP(=O)([O-])OP(=O)([O-])OC[C@H]1O[C@@H](n2cnc3c(N)ncnc32)[C@H](O)[C@@H]1OP(=O)([O-])[O-])[C@@H](O)C(=O)NCCC(=O)NCCS
Reaction SMILES (left to right): CCCCC/C=C\C/C=C\C/C=C\CCCCCCC(=O)SCCNC(=O)CCNC(=O)[C@H](O)C(C)(C)COP(=O)([O-])OP(=O)([O-])OC[C@H]1O[C@@H](N2C=NC3=C2N=CN=C3N)[C@H](O)[C@@H]1OP(=O)([O-])[O-].CC(C)(COP(=O)([O-])OP(=O)([O-])OC[C@H]1O[C@@H](N2C=NC3=C2N=CN=C3N)[C@H](O)[C@@H]1OP(=O)([O-])[O-])[C@@H](O)C(=O)NCCC(=O)NCCSC(=O)CC(=O)[O-].[H+]>>CCCCC/C=C\C/C=C\C/C=C\CCCCCCC(=O)CC(=O)SCCNC(=O)CCNC(=O)[C@H](O)C(C)(C)COP(=O)([O-])OP(=O)([O-])OC[C@H]1O[C@@H](N2C=NC3=C2N=CN=C3N)[C@H](O)[C@@H]1OP(=O)([O-])[O-].O=C=O.CC(C)(COP(=O)([O-])OP(=O)([O-])OC[C@H]1O[C@@H](N2C=NC3=C2N=CN=C3N)[C@H](O)[C@@H]1OP(=O)([O-])[O-])[C@@H](O)C(=O)NCCC(=O)NCCS
Status: approved, chemically balanced.

Literature: PMID:23597093, PMID:11734209

These participants make up RHEA:37091: (8Z,11Z,14Z)-eicosatrienoyl-CoA + malonyl-CoA + H(+) = 3-oxo-(10Z,13Z,16Z)-docosatrienoyl-CoA + CO2 + CoA
Specific form of: a long-chain fatty acyl-CoA + malonyl-CoA + H(+) = a long-chain 3-oxo-fatty acyl-CoA + CO2 + CoA (RHEA:87635)
